MNXR202042: reaction in the MetaNetX namespace

Reaction: UDP + peonidin 3-O-beta-D-galactoside = UDP-alpha-D-galactose + peonidin
Mass and charge balanced.

The same reaction in each source database:
- Rhea 74127: peonidin + UDP-alpha-D-galactose = peonidin 3-O-beta-D-galactoside + UDP
